MNXR194618: reaction in the MetaNetX namespace

Reaction: O-[5'-(adenylyl-(5'->3')-adenylyl)]-L-tyrosyl-[protein] (MNXM1135042) + ATP (MNXM3) = O-[5'-(adenylyl-(5'->3')-adenylyl-(5'->3')-adenylyl)]-L-tyrosyl-[protein] (MNXM1135043) + diphosphate (MNXM11)
Not balanced or not checked.

The same reaction in each source database:
- Rhea 66532: O-[5'-(adenylyl-(5'->3')-adenylyl)]-L-tyrosyl-[protein] + ATP = O-[5'-(adenylyl-(5'->3')-adenylyl-(5'->3')-adenylyl)]-L-tyrosyl-[protein] + diphosphate
